htr1ab (ZFIN:ZDB-GENE-090409-2)
Organism: Danio rerio
Type: Gene Ontology causal activity model

Annotated activities:
- htr1ab acts causally upstream of or within spinal cord motor neuron differentiation [mutant phenotype: PMID 26565906]